Pathway figure: Schematic mechanism of matrine signaling pathway that inhibits cell growth and leads to cell death in HL-7702 cells
Paper: Matrine Exerts Hepatotoxic Effects via the ROS-Dependent Mitochondrial Apoptosis Pathway and Inhibition of Nrf2-Mediated Antioxidant Response. Longtai You, et al. Oxid Med Cell Longev. 2019;2019:1045345. PMC6815593, F9
Candidate Homo sapiens genes, from OCR of the figure and alias matching: FAS, AR, KEAP1, CDK2, CASP8, CASP9, CASP3

Caption: The schematic mechanism of matrine signaling pathway that inhibits cell growth and leads to cell death in HL-7702 cells.
